ubiquinol(7) (cpd25913) in ModelSEED biochemistry

formula C44H68O4, charge 0, mass 660.0; SMILES COc1c(O)c(C)c(C/C=C(\C)CC/C=C(\C)CC/C=C(\C)CC/C=C(\C)CC/C=C(\C)CC/C=C(\C)CCC=C(C)C)c(O)c1OC; InChIKey PFIUSPPKANBDHQ-RJYQSXAYSA-N

Synonyms: 2-[(2E,6E,10E,14E,18E,22E)-3,7,11,15,19,23,27-heptamethyloctacosa-2,6,10,14,18,22,26-heptaen-1-yl]-5,6-dimethoxy-3-methylbenzene-1,4-diol; reduced coenzyme Q7; ubiquinol-7

MetaCyc CPD-9955; ChEBI 84432

Formed in:
- S-Adenosyl-L-methionine + 2-heptaprenyl-3-methyl-5-hydroxy-6-methoxy-1,4-benzoquinol <=> S-Adenosyl-homocysteine + H+ + ubiquinol(7) (rxn22119, EC 2.1.1.64)
- coenzyme-Q7 + Donor-H2 <=> Acceptor + ubiquinol(7) (rxn25511)
- NADPH + H+ + coenzyme-Q7 => NADP + ubiquinol(7) (rxn36838, EC 1.6.5.2)
- NADH + H+ + coenzyme-Q7 => NAD + ubiquinol(7) (rxn36839, EC 1.6.5.2, 1.6.5.3)
- S-Dihydroorotate + coenzyme-Q7 => Orotate + ubiquinol(7) (rxn38870, EC 1.3.5.2)
- beta-D-Glucose + coenzyme-Q7 => Gluconolactone + ubiquinol(7) (rxn38876, EC 1.1.5.2)
- L-Lactate + coenzyme-Q7 => Pyruvate + ubiquinol(7) (rxn38892)
- 2 H+ + coenzyme-Q7 => ubiquinol(7) (rxn38982)
- Glycerol-3-phosphate + coenzyme-Q7 => Glycerone-phosphate + ubiquinol(7) (rxn38988, EC 1.1.99.5)
- Succinate + coenzyme-Q7 => Fumarate + ubiquinol(7) (rxn38991, EC 1.3.5.1)